Organism: Homo sapiens

Receptors in cell-cell communication lists:
[this ligand] (Protocadherin beta-5): listed by CellChatDB v2, ConnectomeDB2025; PCDH signalling; cell-cell contact; inferred from the human pair; PMID 35253643, 32694982, 25171406

Ligand: PCDHB5
Protein name: Protocadherin beta-5